MNXR179976: Aspartate aminotransferase, cytoplasmic isozyme 2 or Aspartate aminotransferase, cytoplasmic isozyme

Reaction: 2-oxoglutarate (MNXM1368744) + L-cysteate (MNXM713) = 3-sulfopyruvate (MNXM594) + glutamate (MNXM741172)
Mass and charge balanced.
EC numbers: 2.6.1.1 (aspartate transaminase)

The same reaction in each source database:
- ModelSEED rxn31662 (Aspartate aminotransferase, cytoplasmic isozyme 2 or Aspartate aminotransferase, cytoplasmic isozyme; Aspartate aminotransferase, isozyme 2 or Aspartate aminotransferase, isozyme; R02433_c): 2-Oxoglutarate + L-Cysteate = 3-Sulfopyruvate + DL-Glutamate
